Pathway figure: DNA-damage response pathway-network
Paper: Screening of Pleural Mesotheliomas for DNA-damage Repair Players by Digital Gene Expression Analysis Can Enhance Clinical Management of Patients Receiving Platin-Based Chemotherapy. Robert Fred Henry Walter, et al. J Cancer. 2016;7(13):1915-1925. PMC5039377, F4
Automatic matches of the figure's words to Homo sapiens gene names (unchecked): ATR, ATM, NBN, MYC, ATF1, UNG, MSH2, XPC, PCNA, DDB2, RPA1, XPA

Caption: Overview of the DNA-damage response pathway-network. After an initial stress signal (DNA-damage), ATR and ATM transmit these signals downstream over CHEK1/2 to BRCA1/2 and then distribute to the different pathways. Green Arrows indicate activating signals; red cross-marks indicate inhibitory signals. Blue bold lines indicate complexes. If a protein is involved in different independent complexes, different shades of bold-blue lines indicate the different complexes. Turquoise octagons indicate the different pathway end-points.
